A KEGG ortholog group

This ortholog is small nucleolar RNA SNR57.
KEGG ortholog K14883
Symbol: SNR57

[Genes in model organisms]
* Saccharomyces cerevisiae (budding yeast): SNR57
